N(7)-methylguanine-tRNA biosynthesis in Listeria monocytogenes serotype 4a (strain HCC23)

Class: tRNA modification

Member: tRNA (guanine-N(7)-)-methyltransferase, gene trmB (LMHCC_0948), UniProt B8DHC7, EC 2.1.1.33
  guanosine(46) in tRNA + S-adenosyl-L-methionine = N(7)-methylguanosine(46) in tRNA + S-adenosyl-L-homocysteine [RHEA:42708]
  Evidence for the pathway: by sequence model
